Organism: Homo sapiens
Source: CollecTRI2
Regulator class: candidate transcription cofactor
Content: signed links from curated resources and from text mining of abstracts (ExTRI2); counts in brackets are statements of an increase or a decrease

Activated targets (2):
- MYOG (myogenin): ExTRI2; PMID 22193545
- CDKN1A (cyclin dependent kinase inhibitor 1A): ExTRI2; PMID 22193545

Repressed targets (1):
- DLK1 (delta like non-canonical Notch ligand 1): ExTRI2 (0 up, 2 down); PMID 25681392

Targets with no sign in the literature, given a positive sign by the database's default rules (2):
- CCNE1 (cyclin E1): ExTRI2; PMID 18404153
- COPB1 (coat protein complex I subunit beta 1): ExTRI2; PMID 25268225

Regulator: COPRS (coordinator of PRMT5 and differentiation stimulator)
